Organism: Listeria welshimeri serovar 6b (strain ATCC 35897 / DSM 20650 / CCUG 15529 / CIP 8149 / NCTC 11857 / SLCC 5334 / V8)

Member: Probable tRNA sulfurtransferase, gene thiI (lwe1605), UniProt A0AJ41, EC 2.8.1.4
  [ThiI sulfur-carrier protein]-S-sulfanyl-L-cysteine + a uridine in tRNA + 2 reduced [2Fe-2S]-[ferredoxin] + ATP + H(+) = [ThiI sulfur-carrier protein]-L-cysteine + a 4-thiouridine in tRNA + 2 oxidized [2Fe-2S]-[ferredoxin] + AMP + diphosphate [RHEA:24176]
  [ThiS sulfur-carrier protein]-C-terminal Gly-Gly-AMP + S-sulfanyl-L-cysteinyl-[cysteine desulfurase] + AH2 = [ThiS sulfur-carrier protein]-C-terminal-Gly-aminoethanethioate + L-cysteinyl-[cysteine desulfurase] + A + AMP + 2 H(+) [RHEA:43340]
  Location: Cytoplasm
  Function: Catalyzes the ATP-dependent transfer of a sulfur to tRNA to produce 4-thiouridine in position 8 of tRNAs, which functions as a near-UV photosensor. Also catalyzes the transfer of sulfur to the sulfur carrier protein ThiS, forming ThiS-thiocarboxylate. This is a step in the synthesis of thiazole, in the thiamine biosynthesis pathway. The sulfur is donated as persulfide by IscS.
  Evidence for the pathway: by sequence model

Sub-pathway: 4-methyl-5-(2-phosphoethyl)-thiazole from 5-(2-hydroxyethyl)-4-methylthiazole
Step 1 of 1: Hydroxyethylthiazole kinase, gene thiM (lwe0287), UniProt A0AFC3, EC 2.7.1.50
  5-(2-hydroxyethyl)-4-methylthiazole + ATP = 4-methyl-5-(2-phosphooxyethyl)-thiazole + ADP + H(+) [RHEA:24212]
  Cofactors: Mg(2+)
  Evidence for the pathway: by sequence model

Sub-pathway: thiamine phosphate from 4-amino-2-methyl-5-diphosphomethylpyrimidine and 4-methyl-5-(2-phosphoethyl)-thiazole
Step 1 of 1: Thiamine-phosphate synthase, gene thiE (lwe0289), UniProt A0AFC5, EC 2.5.1.3
  2-[(2R,5Z)-2-carboxy-4-methylthiazol-5(2H)-ylidene]ethyl phosphate + 4-amino-2-methyl-5-(diphosphooxymethyl)pyrimidine + 2 H(+) = thiamine phosphate + CO2 + diphosphate [RHEA:47844]
  2-(2-carboxy-4-methylthiazol-5-yl)ethyl phosphate + 4-amino-2-methyl-5-(diphosphooxymethyl)pyrimidine + 2 H(+) = thiamine phosphate + CO2 + diphosphate [RHEA:47848]
  4-methyl-5-(2-phosphooxyethyl)-thiazole + 4-amino-2-methyl-5-(diphosphooxymethyl)pyrimidine + H(+) = thiamine phosphate + diphosphate [RHEA:22328]
  Cofactors: Mg(2+)
  Function: Condenses 4-methyl-5-(beta-hydroxyethyl)thiazole monophosphate (THZ-P) and 2-methyl-4-amino-5-hydroxymethyl pyrimidine pyrophosphate (HMP-PP) to form thiamine monophosphate (TMP).
  Evidence for the pathway: by sequence model

Pathway: thiamine diphosphate biosynthesis (cofactor biosynthesis) in Listeria welshimeri serovar 6b (strain ATCC 35897 / DSM 20650 / CCUG 15529 / CIP 8149 / NCTC 11857 / SLCC 5334 / V8).
